Organism: Arabidopsis thaliana
EC: 5.4.99.39, 5.4.99.40, 5.4.99.41

Function:
Multifunctional enzyme that converts oxidosqualene to nine different triterpenes, mainly lupeol, beta-amyrin and alpha-amyrin in a 15:50:30 ratio.

Reactions catalysed:
(S)-2,3-Epoxysqualene => α-Amyrin

Enzyme or complex: Alpha-amyrin synthase (Amyrin synthase LUP2, LUP2, UniProt Q8RWT0)